Reaction: L-2-Amino-6-oxoheptanedioate <-> H2O + 2,3,4,5-Tetrahydrodipicolinate (SABIO-RK)
Pathways: Biosynthesis of amino acids; Biosynthesis of secondary metabolites; Lysine biosynthesis; Lysine degradation; Metabolic pathways
KEGG Reaction: R04336